Reaction: H2O + Lys-Pro-7-Amino-4-trifluoromethylcoumarin <-> Lys-Pro + 7-Amino-4-trifluoromethylcoumarin (SABIO-RK)

Homo sapiens: prolyl oligopeptidase (EC 3.4.21.26), FAP (Q12884). Source: Fibroblast activation protein, a dual specificity serine protease expressed in reactive human tumor stromal fibroblasts (PMID 10593948).
  H2O + Lys-Pro-7-Amino-4-trifluoromethylcoumarin => Lys-Pro + 7-Amino-4-trifluoromethylcoumarin; rate law Michaelis-Menten; recombinant; pH 7.8, 37 °C; Km(Lys-Pro-7-Amino-4-trifluoromethylcoumarin) 0.0009 ± 0.00024 M